Onnamide A
KEGG compound C15762
Also called: Onnamide

Properties:
- Formula: C39H63N5O12
- Exact mass: 793.4473
- Mol weight: 793.9438
- Sequence: 0 Mak  1 Mte  2 Mak  3 Man  4 Gly  5 Mak  6 Mtk  7 Mak  8 Mae 9 Mad  10 Mad  11 Mad  12 Man
- Type: PKNRP
- Organism: Theonella swinhoei (most likelly Pseudomonas sp.)
- Gene: 0-3 onnB [UP:Q5MP07]; 4-7 OnnI [UP:Q5MP00];

Cross-references:
- CAS: 115204-07-4
- PubChem: 47205088
- ChEBI: 80086
- NIKKAJI: J276.645K
